KRT16 (Homo sapiens): relations recorded in Comparative Toxicogenomics Database
Gene-to-gene relations here were derived automatically, often by joining two papers through a shared chemical. They need not mean that one gene acts on the other.

KRT16 has its expression controlled by NFE2L2 [PMID 18629308]; TGFB1 [PMID 30165855].
KRT16 has its state changed by ABCB1 [PMID 23896426, 25728017]; ABCG2 [PMID 23896426, 37660740]; ALAD [PMID 16341691, 19515364, 20510440, 23896426, 30025905, 30081045]; ALDH2 [PMID 23896426, 28212632]; BACH1 [PMID 23896426, 36096218]; CA1 [PMID 23720494, 23896426]; CASP6; EGF [PMID 1502195, 23896426]; ESR1 [PMID 23896426, 31689473]; GCLC [PMID 23896426]; GCLM [PMID 23896426, 25728017]; GSTT1 [PMID 23896426, 25728017]; HECTD4 [PMID 23896426, 28212632]; HSPA1B [PMID 16513158, 23896426]; IFNA1 [PMID 16005709, 23896426]; IFNA13 [PMID 16005709, 23896426]; IFNG [PMID 19306086, 23896426]; IL1A [PMID 1502195, 9278552, 23896426]; IL1B [PMID 1502195, 23896426]; IL6 [PMID 16513158, 20471814, 21333594, 23896426]; LEP [PMID 10965932, 23896426]; MCOLN1 [PMID 20864526, 23896426]; MIR182 [PMID 22045813, 23896426]; MIR183 [PMID 22045813, 23896426]; MIR96 [PMID 22045813, 23896426].
KRT16 has its state changed by MT1A [PMID 22995156, 23896426]; MT2A [PMID 20303360, 21328412, 22005883, 23896426]; MYL2 [PMID 23896426, 28212632]; NBDY [PMID 23720494, 23896426]; NGB [PMID 19154338, 23896426]; OGA; PPCDC [PMID 23720494, 23896426]; PSEN1 [PMID 21239495, 23896426]; SLC11A2 [PMID 12388109, 19306086, 22562489, 23896426, 25483413, 28904291]; SLC30A1 [PMID 18615482, 23896426]; SLC30A2 [PMID 17065149, 17126599, 17349999, 19494234, 19496757, 23896426]; SLC30A3 [PMID 17349999, 23896426]; SLC30A5 [PMID 17234632, 23896426]; SLC30A8 [PMID 16984975, 23896426]; SLC39A1 [PMID 11301334, 12888280, 14525987, 15322118, 17126599, 23896426 and 1 more]; SLC39A14 [PMID 23896426, 28904291]; SLC39A4 [PMID 12801924, 14709598, 15322118, 17126599, 17202136, 23896426]; SLC39A6 [PMID 12839489, 17126599, 18272141, 23896426]; SLC39A8 [PMID 18390834, 22345571, 23896426, 26102734, 34822840]; SLC47A1 [PMID 23896426, 27871888]; SLC47A2 [PMID 23896426, 27871888]; SLC4A7 [PMID 17687451, 23896426]; SLC8A1 [PMID 10329968, 23896426]; STIM1 [PMID 23896426, 24953315]; TNF [PMID 7532385, 16513158, 19306086, 22345571, 23896426].
KRT16 has its state changed by TRPC1 [PMID 23896426, 24953315]; TRPM7 [PMID 23896426, 30770447, 32080757]; TRPV5 [PMID 23896426, 23968883]; TRPV6 [PMID 21146870, 23896426, 23968883]; VDR [PMID 19515364, 20692022, 23433214, 23896426].
KRT16 is affected by 1-chloro-2,4-dinitrobenzene; 17beta-estradiol [PMID 30165855, 31614463]; 2,3,7,8-tetrachlorodibenzodioxine [PMID 37788135]; 5-fluorouracil [PMID 19528421]; Licochalcone B [PMID 33647349]; N(alpha)-methyl-L-tryptophan [PMID 31054353]; Resveratrol [PMID 23557933]; Zinc deficiency; apilimod [PMID 21348542]; beauvericin [PMID 32407736]; benzo[a]pyrene [PMID 23735875, 27901495, 32234424]; bis(2-chloroethyl) sulfide [PMID 18342354, 25102026]; butan-1-ol [PMID 29432896]; cadmium atom [PMID 21120746, 29741670]; cadmium dichloride [PMID 21457566]; calcipotriol [PMID 7508215]; calcitriol [PMID 7508215, 16002434, 21592394, 26485663]; chloropicrin [PMID 26352163]; cisplatin [PMID 27594783]; copper(II) sulfate [PMID 20599845]; enniatin [PMID 32407736]; enzyme inhibitor [PMID 23301498]; ethanol [PMID 29432896]; isobutanol [PMID 29432896]; isotretinoin [PMID 20436886].
KRT16 is affected by ivermectin [PMID 32959892]; lead(0) [PMID 19921347]; nickel atom [PMID 25583101]; paracetamol [PMID 26690555]; pentane-2,3-dione [PMID 30710127]; phenyl isocyanate; sodium arsenite [PMID 18629308, 19524636]; sulindac sulfide [PMID 16184548]; testosterone [PMID 21592394]; tofacitinib [PMID 27059729]; triclosan [PMID 30510588]; troglitazone [PMID 32822399]; valproic acid [PMID 29154799].